# CV assembly factors

Organism: Mus musculus
Source: MitoCarta3.0 (Rath et al. 2021, PMID:33174596)

Members (5):
- Atpaf1 (ATP synthase mitochondrial F1 complex assembly factor 1): (matrix)
- Atpaf2 (ATP synthase mitochondrial F1 complex assembly factor 2): (matrix)
- Atpsckmt (ATP synthase C subunit lysine N-methyltransferase): (inner membrane)
- Fmc1 (formation of mitochondrial complex V assembly factor 1): (matrix)
- Tmem70 (transmembrane protein 70): (inner membrane)

Parent terms: is a Complex V
